9,10-phenanthrenequinone
Cavia, Comparative Toxicogenomics Database, MeSH C005399

Interactions in context:
- CRYZ protein results in increased reduction of 9,10-phenanthrenequinone (PMID 1370456)
